Plant Extracts (part 5 of 6)
Rattus norvegicus, Comparative Toxicogenomics Database, MeSH D010936

- Plant Extracts inhibits the reaction [Streptozocin results in increased lipid catabolic process], in Pancreas, Cell Line (PMID 21799698)
- Plant Extracts inhibits the reaction [[Thiamethoxam affects lipid catabolic process] which results in increased abundance of Malondialdehyde], in Testis (PMID 34181816)
- Plant Extracts results in decreased lipid catabolic process, in Liver (PMID 30654098)
- Plant Extracts results in decreased lipid catabolic process, in Kidney (PMID 30654098)
- Plant Extracts results in decreased lipid catabolic process, in Lung (PMID 30654098)
- Plant Extracts results in decreased lipid catabolic process, in Brain (PMID 30654098)
- [Plant Extracts results in increased abundance of Dronabinol] promotes the reaction [[Reserpine affects lipid catabolic process] which results in increased abundance of Malondialdehyde], in Cerebral Cortex (PMID 28212939)
- [Plant Extracts results in increased abundance of Dronabinol] promotes the reaction [[Reserpine affects lipid catabolic process] which results in increased abundance of Malondialdehyde], in Hippocampus (PMID 28212939)
- Plant Extracts inhibits the reaction [2,2'-azobis(2-amidinopropane) results in increased lipid oxidation], in Brain, Subcellular Fractions (PMID 26785345)
- Plant Extracts inhibits the reaction [2,2'-azobis(2-amidinopropane) results in increased lipid oxidation], in Liver, Subcellular Fractions (PMID 26785345)
- Plant Extracts inhibits the reaction [[2,2'-azobis(2-amidinopropane) results in increased lipid oxidation] which results in increased abundance of Thiobarbituric Acid Reactive Substances], in Brain, Subcellular Fractions (PMID 26785345)
- Plant Extracts inhibits the reaction [[2,2'-azobis(2-amidinopropane) results in increased lipid oxidation] which results in increased abundance of Thiobarbituric Acid Reactive Substances], in Liver, Subcellular Fractions (PMID 26785345)
- Plant Extracts inhibits the reaction [Acetic Acid results in increased lipid oxidation], in Colon (PMID 35595039)
- Plant Extracts inhibits the reaction [[Acetic Acid results in increased lipid oxidation] which results in increased abundance of Malondialdehyde], in Colon (PMID 35595039)
- Plant Extracts inhibits the reaction [aroclor 1260 results in increased lipid oxidation], in Testis (PMID 27581792)
- Plant Extracts inhibits the reaction [[aroclor 1260 results in increased lipid oxidation] which results in increased abundance of Malondialdehyde], in Testis (PMID 27581792)
- Plant Extracts inhibits the reaction [barium chloride results in increased lipid oxidation], in Liver (PMID 26732703)
- Plant Extracts inhibits the reaction [[barium chloride results in increased lipid oxidation] which results in increased abundance of Lipid Peroxides], in Liver (PMID 26732703)
- Plant Extracts inhibits the reaction [[barium chloride results in increased lipid oxidation] which results in increased abundance of Malondialdehyde], in Liver (PMID 26732703)
- Plant Extracts inhibits the reaction [Carbofuran results in increased lipid oxidation], in Liver (PMID 34264070)
- Plant Extracts inhibits the reaction [[Carbofuran results in increased lipid oxidation] which results in increased abundance of Malondialdehyde], in Liver (PMID 34264070)
- Plant Extracts inhibits the reaction [Carbon Tetrachloride results in increased lipid oxidation], in Liver (PMID 29129047)
- Plant Extracts inhibits the reaction [[Carbon Tetrachloride results in increased lipid oxidation] which results in increased abundance of Malondialdehyde], in Liver (PMID 29129047)
- Plant Extracts inhibits the reaction [Chlorpyrifos results in increased lipid oxidation], in Testis (PMID 31823260)
- Plant Extracts inhibits the reaction [[Chlorpyrifos results in increased lipid oxidation] which results in increased abundance of Lipid Peroxides], in Testis (PMID 31823260)
- Plant Extracts inhibits the reaction [Cisplatin results in increased lipid oxidation], in Kidney (PMID 25640527)
- Plant Extracts inhibits the reaction [cobaltous chloride results in increased lipid oxidation], in Hippocampus (PMID 30551423)
- Plant Extracts inhibits the reaction [[cobaltous chloride results in increased lipid oxidation] which results in increased abundance of Malondialdehyde], in Hippocampus (PMID 30551423)
- Plant Extracts inhibits the reaction [Cyclophosphamide results in increased lipid oxidation], in Lung (PMID 25451569)
- Plant Extracts inhibits the reaction [Cyclophosphamide results in increased lipid oxidation], in Testis (PMID 25446862)
- Plant Extracts inhibits the reaction [Dietary Fats results in increased lipid oxidation], in Liver (PMID 30643537)
- Plant Extracts inhibits the reaction [Dietary Fats results in increased lipid oxidation], in Serum (PMID 30372826)
- Plant Extracts inhibits the reaction [[Dietary Fats results in increased lipid oxidation] which results in increased abundance of 4-hydroxy-2-nonenal], in Liver (PMID 30643537)
- Plant Extracts inhibits the reaction [[Dietary Fats results in increased lipid oxidation] which results in increased abundance of Malondialdehyde], in Liver (PMID 30643537)
- Plant Extracts inhibits the reaction [[Dietary Fats results in increased lipid oxidation] which results in increased abundance of Thiobarbituric Acid Reactive Substances], in Serum (PMID 30372826)
- Plant Extracts inhibits the reaction [Ethanol results in increased lipid oxidation], in Myocytes, Cardiac (PMID 24296114)
- Plant Extracts inhibits the reaction [Ethanol results in increased lipid oxidation], in Liver (PMID 27795452)
- Plant Extracts inhibits the reaction [[Ethanol results in increased lipid oxidation] which results in increased abundance of Malondialdehyde], in Liver (PMID 27795452)
- Plant Extracts inhibits the reaction [[Fenitrothion co-treated with Potassium Dichromate] results in increased lipid oxidation], in Testis (PMID 30578656)
- Plant Extracts inhibits the reaction [[[Fenitrothion co-treated with Potassium Dichromate] results in increased lipid oxidation] which results in increased abundance of Thiobarbituric Acid Reactive Substances], in Testis (PMID 30578656)
- Plant Extracts inhibits the reaction [Fenitrothion results in increased lipid oxidation], in Testis (PMID 30578656)
- Plant Extracts inhibits the reaction [[Fenitrothion results in increased lipid oxidation] which results in increased abundance of Thiobarbituric Acid Reactive Substances], in Testis (PMID 30578656)
- Plant Extracts inhibits the reaction [fipronil results in increased lipid oxidation], in Brain (PMID 30777931)
- Plant Extracts inhibits the reaction [[fipronil results in increased lipid oxidation] which results in increased abundance of Malondialdehyde], in Brain (PMID 30777931)
- Plant Extracts inhibits the reaction [Isoproterenol results in increased lipid oxidation], in Heart (PMID 23872883)
- Plant Extracts inhibits the reaction [[Isoproterenol results in increased lipid oxidation] which results in increased abundance of Malondialdehyde], in Heart (PMID 23872883)
- Plant Extracts inhibits the reaction [Potassium Dichromate results in increased lipid oxidation], in Testis (PMID 30578656)
- Plant Extracts inhibits the reaction [[Potassium Dichromate results in increased lipid oxidation] which results in increased abundance of Thiobarbituric Acid Reactive Substances], in Testis (PMID 30578656)
- Plant Extracts inhibits the reaction [sodium arsenite results in increased lipid oxidation], in Liver (PMID 26085057)
- Plant Extracts inhibits the reaction [[sodium arsenite results in increased lipid oxidation] which results in increased abundance of Malondialdehyde], in Liver (PMID 26085057)
- Plant Extracts inhibits the reaction [Sodium Fluoride results in increased lipid oxidation], in Liver (PMID 34089294)
- Plant Extracts inhibits the reaction [[Sodium Fluoride results in increased lipid oxidation] which results in increased abundance of Malondialdehyde], in Liver (PMID 34089294)
- Plant Extracts inhibits the reaction [Thioacetamide results in increased lipid oxidation], in Liver (PMID 34436826)
- Plant Extracts inhibits the reaction [[Thioacetamide results in increased lipid oxidation] which results in increased abundance of Malondialdehyde], in Liver (PMID 34436826)
- Plant Extracts results in decreased lipid oxidation, in Kidney (PMID 25640527)
- Plant Extracts results in decreased lipid oxidation, in Serum (PMID 30578656)
- [Plant Extracts results in decreased lipid oxidation] which results in decreased abundance of Thiobarbituric Acid Reactive Substances, in Serum (PMID 30578656)
- [Sodium Selenite co-treated with Plant Extracts] inhibits the reaction [sodium arsenite results in increased lipid oxidation], in Liver (PMID 26085057)
- [Sodium Selenite co-treated with Plant Extracts] inhibits the reaction [[sodium arsenite results in increased lipid oxidation] which results in increased abundance of Malondialdehyde], in Liver (PMID 26085057)
- Plant Extracts inhibits the reaction [imidacloprid affects lymphocyte homeostasis], in Blood (PMID 35398170)
- Plant Extracts inhibits the reaction [Carbofuran results in decreased maintenance of cell number], in Erythrocytes (PMID 34264070)
- Plant Extracts inhibits the reaction [Isoniazid results in increased membrane lipid catabolic process], in Liver (PMID 21189914)
- Plant Extracts inhibits the reaction [Isoproterenol results in increased membrane lipid catabolic process], in Myocardium (PMID 21191138)
- Plant Extracts inhibits the reaction [Isoproterenol results in increased membrane lipid catabolic process] (PMID 21469598)
- Plant Extracts inhibits the reaction [Reserpine results in increased membrane lipid catabolic process], in Brain (PMID 16444668, 19761039, 20628966)
- Plant Extracts inhibits the reaction [Streptozocin results in increased membrane lipid catabolic process], in Liver (PMID 16289604)
- Plant Extracts inhibits the reaction [Streptozocin results in increased membrane lipid catabolic process], in Kidney (PMID 16289604)
- Plant Extracts results in decreased membrane lipid catabolic process (PMID 21469598)
- Plant Extracts results in increased membrane lipid catabolic process, in Spleen (PMID 19457440)
- Plant Extracts results in increased membrane lipid catabolic process, in Heart (PMID 19457440)
- Plant Extracts results in increased membrane lipid catabolic process, in Kidney (PMID 19457440)
- Plant Extracts results in increased membrane lipid catabolic process, in Brain (PMID 19457440)
- Plant Extracts results in increased membrane lipid catabolic process, in Liver (PMID 19457440)
- Plant Extracts results in increased membrane lipid catabolic process, in Lung (PMID 19457440)
- Plant Extracts inhibits the reaction [Streptozocin results in decreased memory] (PMID 25037167)
- [Plant Extracts affects metabolic process] which results in decreased abundance of Adrenochrome, in Serum (PMID 34089294)
- [Plant Extracts affects metabolic process] which results in decreased abundance of Celiprolol, in Serum (PMID 34089294)
- [Plant Extracts affects metabolic process] which results in decreased abundance of coprostanone, in Serum (PMID 34089294)
- [Plant Extracts affects metabolic process] which results in decreased abundance of dihydrosphingosine 1-phosphate, in Serum (PMID 34089294)
- [Plant Extracts affects metabolic process] which results in decreased abundance of Dipeptides, in Serum (PMID 34089294)
- [Plant Extracts affects metabolic process] which results in decreased abundance of hippuric acid, in Serum (PMID 34089294)
- [Plant Extracts affects metabolic process] which results in decreased abundance of isoeugenol, in Serum (PMID 34089294)
- [Plant Extracts affects metabolic process] which results in decreased abundance of octanoylcarnitine, in Serum (PMID 34089294)
- [Plant Extracts affects metabolic process] which results in decreased abundance of Pyrrolidines, in Serum (PMID 34089294)
- [Plant Extracts affects metabolic process] which results in decreased abundance of sphingosine 1-phosphate, in Serum (PMID 34089294)
- [Plant Extracts affects metabolic process] which results in decreased abundance of Uric Acid, in Serum (PMID 34089294)
- [Plant Extracts affects metabolic process] which results in increased abundance of Arachidonic Acid analog, in Serum (PMID 34089294)
- [Plant Extracts affects metabolic process] which results in increased abundance of Arginine, in Serum (PMID 34089294)
- [Plant Extracts affects metabolic process] which results in increased abundance of Diterpenes, Kaurane, in Serum (PMID 34089294)
- [Plant Extracts affects metabolic process] which results in increased abundance of Docosahexaenoic Acids, in Serum (PMID 34089294)
- [Plant Extracts affects metabolic process] which results in increased abundance of glycerophosphoethanolamine analog, in Serum (PMID 34089294)
- [Plant Extracts affects metabolic process] which results in increased abundance of Glycerophospholipids, in Serum (PMID 34089294)
- [Plant Extracts affects metabolic process] which results in increased abundance of gulose, in Serum (PMID 34089294)
- [Plant Extracts affects metabolic process] which results in increased abundance of Indican, in Serum (PMID 34089294)
- [Plant Extracts affects metabolic process] which results in increased abundance of indoleacetic acid, in Serum (PMID 34089294)
- [Plant Extracts affects metabolic process] which results in increased abundance of indoleacrylic acid, in Serum (PMID 34089294)
- [Plant Extracts affects metabolic process] which results in increased abundance of Lysophosphatidylcholines, in Serum (PMID 34089294)
- [Plant Extracts affects metabolic process] which results in increased abundance of phenylglucuronide, in Serum (PMID 34089294)
- [Plant Extracts affects metabolic process] which results in increased abundance of usnic acid, in Serum (PMID 34089294)
- Plant Extracts inhibits the reaction [[Sodium Fluoride affects metabolic process] which results in decreased abundance of 12,13-dihydroxyoctadecenoic acid], in Serum (PMID 34089294)
- Plant Extracts inhibits the reaction [[Sodium Fluoride affects metabolic process] which results in decreased abundance of 1-(2,3-dibenzimidazol-2-ylpropyl)-2-methoxybenzene], in Serum (PMID 34089294)
- Plant Extracts inhibits the reaction [[Sodium Fluoride affects metabolic process] which results in decreased abundance of 1-palmitoyl-2-lysophosphatidylcholine], in Serum (PMID 34089294)
- Plant Extracts inhibits the reaction [[Sodium Fluoride affects metabolic process] which results in decreased abundance of Citric Acid], in Serum (PMID 34089294)
- Plant Extracts inhibits the reaction [[Sodium Fluoride affects metabolic process] which results in increased abundance of Cortisone], in Serum (PMID 34089294)
- Plant Extracts inhibits the reaction [[Sodium Fluoride affects metabolic process] which results in increased abundance of Phloroglucinol analog], in Serum (PMID 34089294)
- Plant Extracts inhibits the reaction [[Sodium Fluoride affects metabolic process] which results in increased abundance of Vitamin D analog], in Serum (PMID 34089294)
- Plant Extracts promotes the reaction [[Sodium Fluoride affects metabolic process] which results in decreased abundance of acylcarnitine], in Serum (PMID 34089294)
- Plant Extracts inhibits the reaction [sodium arsenite results in increased micronucleus organization], in Bone Marrow Cells (PMID 29736388)
- Plant Extracts inhibits the reaction [Dietary Fats results in decreased mitochondrial electron transport, ubiquinol to cytochrome c], in Liver (PMID 30643537)
- Plant Extracts inhibits the reaction [[[Streptozocin co-treated with Dietary Fats] affects monoatomic ion homeostasis] which results in decreased abundance of Potassium], in Serum (PMID 34922902)
- Plant Extracts inhibits the reaction [[[Streptozocin co-treated with Dietary Fats] affects monoatomic ion homeostasis] which results in decreased abundance of Sodium], in Serum (PMID 34922902)
- Plant Extracts inhibits the reaction [Aluminum Chloride results in increased necrotic cell death], in Cerebral Cortex (PMID 28552514)
- Plant Extracts inhibits the reaction [[Diethylnitrosamine co-treated with Carbon Tetrachloride] results in increased necrotic cell death], in Liver, Hepatocytes (PMID 29923357)
- Plant Extracts inhibits the reaction [Fructose results in increased negative regulation of 1-phosphatidylinositol-3-kinase activity], in Heart Ventricles (PMID 33475235)
- Plant Extracts inhibits the reaction [Carbofuran results in increased negative regulation of cell size], in Blood Platelets (PMID 34264070)
- Plant Extracts results in increased negative regulation of eating behavior, in Body Regions (PMID 30563925)
- Plant Extracts inhibits the reaction [bisphenol A results in increased negative regulation of estradiol secretion], in Serum (PMID 29777495)
- Plant Extracts inhibits the reaction [6-hydroxy-5-((p- sulfophenyl)azo)-2-naphthalenesulfonic acid disodium salt results in increased negative regulation of glutathione biosynthetic process], in Liver (PMID 25183945)
- Plant Extracts inhibits the reaction [Sodium Nitrite results in increased negative regulation of glutathione biosynthetic process], in Liver (PMID 25183945)
- Plant Extracts inhibits the reaction [6-hydroxy-5-((p- sulfophenyl)azo)-2-naphthalenesulfonic acid disodium salt results in increased negative regulation of glutathione peroxidase activity], in Liver, Kidney (PMID 25183945)
- Plant Extracts inhibits the reaction [Carbofuran results in increased negative regulation of glutathione peroxidase activity], in Liver (PMID 34264070)
- Plant Extracts inhibits the reaction [Carbon Tetrachloride results in increased negative regulation of glutathione peroxidase activity], in Liver (PMID 29129047)
- Plant Extracts inhibits the reaction [Chlorpyrifos results in increased negative regulation of glutathione peroxidase activity], in Testis (PMID 31823260)
- Plant Extracts inhibits the reaction [Fenitrothion promotes the reaction [Potassium Dichromate results in increased negative regulation of glutathione peroxidase activity]], in Testis (PMID 30578656)
- Plant Extracts inhibits the reaction [Fenitrothion results in increased negative regulation of glutathione peroxidase activity], in Testis (PMID 30578656)
- Plant Extracts inhibits the reaction [Potassium Dichromate promotes the reaction [Fenitrothion results in increased negative regulation of glutathione peroxidase activity]], in Testis (PMID 30578656)
- Plant Extracts inhibits the reaction [Potassium Dichromate results in increased negative regulation of glutathione peroxidase activity], in Testis (PMID 30578656)
- Plant Extracts inhibits the reaction [Sodium Fluoride results in increased negative regulation of glutathione peroxidase activity], in Liver (PMID 34089294)
- Plant Extracts inhibits the reaction [Sodium Nitrite results in increased negative regulation of glutathione peroxidase activity], in Liver, Brain (PMID 25183945)
- Plant Extracts results in increased negative regulation of hydrogen peroxide biosynthetic process, in Serum (PMID 30578656)
- Plant Extracts inhibits the reaction [Dietary Fats results in increased negative regulation of mitochondrial electron transport, NADH to ubiquinone], in Liver (PMID 30643537)
- Plant Extracts inhibits the reaction [Carbofuran results in increased negative regulation of multicellular organism growth], in Body Regions (PMID 34264070)
- Plant Extracts inhibits the reaction [Carbon Tetrachloride results in increased negative regulation of multicellular organism growth], in Body Regions (PMID 29129047)
- Plant Extracts results in increased negative regulation of multicellular organism growth, in Body Regions (PMID 30563925)
- Plant Extracts inhibits the reaction [Chlorpyrifos results in increased negative regulation of organ growth], in Testis (PMID 31823260)
- Plant Extracts inhibits the reaction [Fenitrothion promotes the reaction [Potassium Dichromate results in increased negative regulation of phosphatase activity]], in Testis (PMID 30578656)
- Plant Extracts inhibits the reaction [Fenitrothion results in increased negative regulation of phosphatase activity], in Testis (PMID 30578656)
- Plant Extracts inhibits the reaction [Potassium Dichromate promotes the reaction [Fenitrothion results in increased negative regulation of phosphatase activity]], in Testis (PMID 30578656)
- Plant Extracts inhibits the reaction [Potassium Dichromate results in increased negative regulation of phosphatase activity], in Testis (PMID 30578656)
- Plant Extracts inhibits the reaction [Carbofuran results in increased negative regulation of platelet formation], in Blood Platelets (PMID 34264070)
- Plant Extracts inhibits the reaction [bisphenol A results in increased negative regulation of progesterone secretion], in Serum (PMID 29777495)
- Plant Extracts inhibits the reaction [Diethylhexyl Phthalate results in increased negative regulation of progesterone secretion], in Serum (PMID 29777495)
- Plant Extracts inhibits the reaction [6-hydroxy-5-((p- sulfophenyl)azo)-2-naphthalenesulfonic acid disodium salt results in increased negative regulation of superoxide dismutase activity], in Liver, Kidney, Brain (PMID 25183945)
- Plant Extracts inhibits the reaction [Acetic Acid results in increased negative regulation of superoxide dismutase activity], in Colon (PMID 35595039)
- Plant Extracts inhibits the reaction [Carbofuran results in increased negative regulation of superoxide dismutase activity], in Liver (PMID 34264070)
- Plant Extracts inhibits the reaction [Carbon Tetrachloride results in increased negative regulation of superoxide dismutase activity], in Liver (PMID 29129047)
- Plant Extracts inhibits the reaction [Chlorpyrifos results in increased negative regulation of superoxide dismutase activity], in Testis (PMID 31823260)
- Plant Extracts inhibits the reaction [cobaltous chloride results in increased negative regulation of superoxide dismutase activity], in Hippocampus (PMID 30551423)
- Plant Extracts inhibits the reaction [Dietary Fats results in increased negative regulation of superoxide dismutase activity], in Liver (PMID 30643537)
- Plant Extracts inhibits the reaction [Dietary Fats results in increased negative regulation of superoxide dismutase activity], in Erythrocytes (PMID 30372826)
- Plant Extracts inhibits the reaction [Fenitrothion promotes the reaction [Potassium Dichromate results in increased negative regulation of superoxide dismutase activity]], in Testis (PMID 30578656)
- Plant Extracts inhibits the reaction [Fenitrothion results in increased negative regulation of superoxide dismutase activity], in Testis (PMID 30578656)
- Plant Extracts inhibits the reaction [fipronil results in increased negative regulation of superoxide dismutase activity], in Brain (PMID 30777931)
- Plant Extracts inhibits the reaction [Potassium Dichromate promotes the reaction [Fenitrothion results in increased negative regulation of superoxide dismutase activity]], in Testis (PMID 30578656)
- Plant Extracts inhibits the reaction [Potassium Dichromate results in increased negative regulation of superoxide dismutase activity], in Testis (PMID 30578656)
- Plant Extracts inhibits the reaction [Sodium Fluoride results in increased negative regulation of superoxide dismutase activity], in Liver (PMID 34089294)
- Plant Extracts inhibits the reaction [Sodium Nitrite results in increased negative regulation of superoxide dismutase activity], in Liver, Kidney, Brain (PMID 25183945)
- Plant Extracts inhibits the reaction [Streptozocin results in increased negative regulation of superoxide dismutase activity], in Hippocampus (PMID 25037167)
- Plant Extracts inhibits the reaction [Thioacetamide results in increased negative regulation of superoxide dismutase activity], in Liver (PMID 34436826)
- Plant Extracts inhibits the reaction [bisphenol A results in increased negative regulation of testosterone secretion], in Serum (PMID 29777495)
- Plant Extracts inhibits the reaction [Chlorpyrifos results in increased negative regulation of testosterone secretion], in Blood (PMID 31823260)
- Plant Extracts inhibits the reaction [Diethylhexyl Phthalate results in increased negative regulation of testosterone secretion], in Serum (PMID 29777495)
- Plant Extracts inhibits the reaction [Fenitrothion promotes the reaction [Potassium Dichromate results in increased negative regulation of testosterone secretion]], in Testis (PMID 30578656)
- Plant Extracts inhibits the reaction [Fenitrothion results in increased negative regulation of testosterone secretion], in Serum (PMID 30578656)
- Plant Extracts inhibits the reaction [Potassium Dichromate promotes the reaction [Fenitrothion results in increased negative regulation of testosterone secretion]], in Serum (PMID 30578656)
- Plant Extracts inhibits the reaction [Potassium Dichromate results in increased negative regulation of testosterone secretion], in Serum (PMID 30578656)
- Plant Extracts inhibits the reaction [Fenitrothion promotes the reaction [Potassium Dichromate results in increased negative regulation of transferase activity]], in Testis (PMID 30578656)
- Plant Extracts inhibits the reaction [Fenitrothion promotes the reaction [[Potassium Dichromate results in increased negative regulation of transferase activity] which results in decreased transaminase activity]], in Testis (PMID 30578656)
- Plant Extracts inhibits the reaction [Fenitrothion results in increased negative regulation of transferase activity], in Testis (PMID 30578656)
- Plant Extracts inhibits the reaction [[Fenitrothion results in increased negative regulation of transferase activity] which results in decreased transaminase activity], in Testis (PMID 30578656)
- Plant Extracts inhibits the reaction [Potassium Dichromate promotes the reaction [Fenitrothion results in increased negative regulation of transferase activity]], in Testis (PMID 30578656)
- Plant Extracts inhibits the reaction [Potassium Dichromate promotes the reaction [[Fenitrothion results in increased negative regulation of transferase activity] which results in increased transaminase activity]], in Testis (PMID 30578656)
- Plant Extracts inhibits the reaction [Potassium Dichromate results in increased negative regulation of transferase activity], in Testis (PMID 30578656)
- Plant Extracts inhibits the reaction [[Potassium Dichromate results in increased negative regulation of transferase activity] which results in decreased transaminase activity], in Testis (PMID 30578656)
- Plant Extracts inhibits the reaction [2-amino-1-methyl-6-phenylimidazo(4,5-b)pyridine results in decreased neuron projection extension], in Dopaminergic Neurons (PMID 24718704)
